Pathway figure: The “two-hit” hypothesis of PCOS
Paper: Polycystic Ovary Syndrome in the Pediatric Population. Andrew A. Bremer. Metab Syndr Relat Disord. 2010 Oct;8(5):375-394. PMC3125559, F4

Caption: The “two-hit” hypothesis of PCOS. The “two-hit” hypothesis of polycystic ovary syndrome (PCOS) suggests that two insults are required for the syndrome's full phenotypic expression. For the first “hit,” one or more of a number of different mechanisms, including: (1) Primary adrenal, ovarian, and/or neuroendocrine abnormalities; (2) insulin resistance and hyperinsulinemia; and/or (3) prenatal, immediate postnatal, and/or peripubertal androgen exposure, lead to increased androgen production. For the second “hit,” the preexisting hyperandrogenism reduces the sensitivity of the gonadotropin-releasing hormone (GnRH) pulse generator to progesterone-mediated slowing during pubertal maturation, thereby initiating a series of changes in the hypothalamic–pituitary–ovarian (HPO) axis that result in ovulatory dysfunction and sustained hyperandrogenism. Thus, a cycle is established whereby the presence of hyperandrogenism, the final common pathway for the development of PCOS, begets more hyperandrogenism. E2, Estradiol; LH, luteinizing hormone; FSH, follicle stimulating hormone; E2, estradiol. (Figure based on ref. .)
